Text mining of the figure suggests these Homo sapiens genes: HECTD4, CES2, DESI1, SLC35G1, SGSM3

Caption: (a) Prostate cancer at a glance- represents some basic facts around current prostate cancer treatment approach, its limitations and its associated post therapeutic complications. (b) Achilles’ heel in cancer- depicts three important factors and their underlying features that most fundamentally challenges and dampens current molecularly targeted therapies in cancer. (c) ‘Clausewitzian Dictum’ in cancer biology- Here we propose for a multi target strategy, ‘Clausewitzian Dictum’ that essentially calls for a three level targeting- attack at the network level, attack at the cancer hallmark level, and for functional modular level. On the other hand, these three factors-cancer protein interactome network, cancer hallmark functional ability and its modular signaling network architecture together comprises the Achilles’ heel in cancer. (d) Our Bottom Up Approach- Adaptor protein comprises our initial seed protein. Binary protein interaction database [Human Protein Reference Database (HRPD)] provides information for adaptor protein and its physical interacting partner. For accessing the role of adaptor protein and its binary interacting partner in the context of prostate cancer, we manually curated the literature for each of adaptor protein and its corresponding interacting partner. Based on these information, we reconstruct adaptor centric molecular interactome in human prostate cancer. For gaining a functional organizational view, we then extracts various oncogenic signaling pathways maps, subnetworks and modules associated with diverse cell biological events and hallmark related phenomenon with other literature mined information’s (detailed in the material and methods section). (e) Human Prostate Cancer Hallmarks Map Features- It provides a comprehensive resource for revealing molecular architecture of human prostate cancer at four specific levels namely, prostate cancer hallmark & its underlying feature based phenomenon, prostate cancer hallmark based and cell biological function based molecular connectivity map, hallmark based and its underlying events related oncogenic signaling pathway map, hallmark and inter hallmark related pathway based functional connectivity map.
Paper: Human Prostate Cancer Hallmarks Map. Dipamoy Datta, et al. Sci Rep. 2016;6:30691. PMC4967902, F1
Pathway figure: Human Prostate Cancer Hallmarks Map
